# Copine-4 (gene CPNE4, UniProt Q96A23, HMDBP07622, locus 3q22.1); also called Copine IV, Copine-8

Organism: Homo sapiens
Specific function: May function in membrane trafficking. Exhibits calcium- dependent phospholipid binding properties
Domains: C2 (PF00168), Copine (PF07002)

## Associated metabolites
Calcium

## References
PMID 14702039, PMID 15489334, PMID 12670487